Caption: Energy producing pathway in M. maripaludis. F420 coenzyme F420, Vhu/Vhc F420 non-reducing hydrogenase, Fru/Frc F420 reducing hydrogenase, Fdh formate dehydrogenase, Hdr heterodisulfide reductase, Fwd/Fmd tungsten/molybdenum containing formylmethanofuran dehydrogenase, EchA energy-converting hydrogenase A, EchB energy-converting hydrogenase B, Fd(ox) oxidized ferredoxin, Fd (rd) reduced ferredoxin, Ftr formyltransferase, THMPT tetrahydromethanopterin, Mch methyleneTHMPT cyclohydrolase, Mtd methyleneTHMPT dehydrogenase, Hmd 5,10-methenylTHMPT hydrogenase, Mer methyleneTHMPT reductase, Mtr methyltransferase, Mcr methyl-COM reductase, HS-COM coenzyme M (2-mercaptoethanesulfonate), Methyl-S-COM 2-(Methylthio)coenzymeM, SH-CoB thio-coenzyme B, COM-S-S-COB coenzyme M 7-mercaptoheptanoylthreonine-phosphate heterodisulfide
Paper: Metabolic processes of Methanococcus maripaludis and potential applications. Nishu Goyal, et al. Microb Cell Fact. 2016;15:107. PMC4902934, F3
Pathway figure: Energy producing pathway in M
